Regulon: SgaR2 regulon
Organism: Streptococcus pneumoniae TIGR4
Source: RegPrecise 3
Regulator type: Transcription factor
Size: 5 genes in 1 operons
Method: comparative genomics reconstruction; positions are relative to the first gene's start codon
Biological process: Ascorbate utilization
Effector: SgaB2, ascorbate-specific PTS system, EIIB component; HPr, phosphocarrier protein
Regulator family: BglG
Regulog: SgaR2 - Streptococcaceae

Regulated operons:
Operon sgaR2-sgaB2-sgaT2-tktN-tktC
  Site: ATATTGTGCTCAAATA at -69 (score 5.2)
  sgaR2 (SP_2131): Ascorbate utilization transcriptional regulator SgaR2, BglG family
  sgaB2 (SP_2130): Ascorbate-specific PTS system, EIIB component (EC 2.7.1.69)
  sgaT2 (SP_2129): Ascorbate-specific PTS, EIIC component
  tktN (SP_2128): Transketolase, N-terminal section (EC 2.2.1.1)
  tktC (SP_2127): Transketolase, C-terminal section (EC 2.2.1.1)
